Pathway figure: Terminal oxidation pathway for n-alkane degradation in Achromobacter sp
Paper: Genome Sequencing Reveals the Potential of Achromobacter sp. HZ01 for Bioremediation. Yue-Hui Hong, et al. Front Microbiol. 2017;8:1507. PMC5552670, F4
Candidate Homo sapiens genes, from OCR of the figure and alias matching: ALDH3B1, ALDH2, ALDH5A1, ALDH1A2, ALDH7A1, ALDH3A1, ALDH9A1, FAH, ALDH3A2, ALDH1A1, ALDH1A3

Caption: Terminal oxidation pathway for n-alkane degradation in Achromobacter sp. HZ01. P450, cytochrome P450; AD, alcohol dehydrogenase; ALDH, aldehyde dehydrogenase; ACS, acyl-CoA synthetase; FAH, fatty acid hydroxylase; TCA cycle, citrate cycle.
